ASPHD2: innate immunity interactions
Curated in InnateDB. Organism: Homo sapiens.

- ASPHD2 interacts with POLR2F (transcriptional regulation; ASPHD2 dna). chromatin immunoprecipitation assay, lymphocyte, Burkitt lymphoma cell line, PMID 23994473